Organism: Homo sapiens

Ligands in cell-cell communication lists:
TNFRSF14 (Tumor necrosis factor receptor superfamily member 14): listed by Baccin 2019 (via LIANA), ConnectomeDB2025, NicheNet v2, OmniPath ligrecextra, connectomeDB2020, iTALK; most lists have ligand and receptor the other way round; plasma membrane ligand; checkpoint; PMID 29061848, 15568026, 15647361, 34709351, 21982860, 16169851
VTCN1 (V-set domain-containing T-cell activation inhibitor 1): listed by Baccin 2019 (via LIANA), Cellinker (via LIANA), ConnectomeDB2025, NicheNet v2; most lists have ligand and receptor the other way round; inferred from the human pair; PMID 12796776

Receptor: BTLA
Protein name: B- and T-lymphocyte attenuator